*One carbon pool by folate in Leishmania major strain Friedlin
Subsystem of OptFlux repository model iAC560, a genome-scale metabolic model of Leishmania major strain Friedlin. It holds 8 reactions and 6 genes.

1. dihydrofolate reductase (DHFRa), EC 1.5.1.3
   7 8 Dihydrofolate + H + Nicotinamide adenine dinucleotide reduced <=> NAD+ + 5 6 7 8 Tetrahydrofolate  (cytosol)
   Genes: LmjF06.0860

2. glycine cleavage complex (GCCb), EC 2.1.2.10
   S Aminomethyldihydrolipoylprotein + 5 6 7 8 Tetrahydrofolate => Dihydrolipolprotein + 5 10 Methylenetetrahydrofolate + Ammonium  (cytosol)
   Genes: LmjF36.3800 or LmjF36.3810

3. glycine hydroxymethyltransferase (GHMT), EC 2.1.2.1
   L Serine + 5 6 7 8 Tetrahydrofolate <=> Glycine + H2O + 5 10 Methylenetetrahydrofolate  (cytosol)
   Genes: LmjF14.1320 or LmjF28.2370

4. 5,10-methylenetetrahydrofolate reductase (FADH2) (MTHFR), EC 1.7.99.5
   FADH2 + H + 5 10 Methylenetetrahydrofolate => 5 Methyltetrahydrofolate + FAD  (cytosol)
   Genes: LmjF36.6390

5. 5,10-methylenetetrahydrofolate reductase (NADP) (MTHFR1), EC 1.7.99.5
   2 H + 5 10 Methylenetetrahydrofolate + Nicotinamide adenine dinucleotide phosphate reduced => 5 Methyltetrahydrofolate + NADP+  (cytosol)
   Genes: LmjF36.6390

6. glycine cleavage complex (GCCbm), EC 2.1.2.10
   S Aminomethyldihydrolipoylprotein + 5 6 7 8 Tetrahydrofolate => Dihydrolipolprotein + 5 10 Methylenetetrahydrofolate + Ammonium  (mitochondria)
   Genes: LmjF36.3800 or LmjF36.3810

7. tetrahydrofolate aminomethyltransferase (THFAT), EC 2.1.2.10
   H2O + 5 10 Methenyltetrahydrofolate => 5 Formyltetrahydrofolate + H  (cytosol)
   Genes: LmjF36.3800 or LmjF36.3810

8. tetrahydrofolate aminomethyltransferase, mitochondrial (THFATm), EC 2.1.2.10
   H2O + 5 10 Methenyltetrahydrofolate => 5 Formyltetrahydrofolate + H  (mitochondria)
   Genes: LmjF36.3810 or LmjF36.3800